CD79B (CD79b molecule, immunoglobulin-associated beta)
Signalling relations curated in SPIKE. Organism: Homo sapiens.

Member of: B-AgR (complex)
Upstream: LYN activates (+) CD79B by phosphorylation [Rolli 2002, PMID 12453414]
Upstream: SYK activates (+) CD79B by phosphorylation [Rolli 2002, PMID 12453414]
Upstream: LCK activates (+) CD79B by phosphorylation [Gold 1994, PMID 8077654]
Interacts with: CD79A [PMID 10933390]; ZAP70 [PMID 12393534]; PTK2 [PMID 11389892]; SYK [PMID 7538118]